# Peroxisomal NADH pyrophosphatase NUDT12 (gene NUDT12, UniProt Q29RH3, BMDBP00512)

Organism: Bos taurus
Type: enzyme
EC: 3.6.1.-, 3.6.1.22
General function: Replication, recombination and repair
Specific function: Hydrolyzes NAD(P)H to NMNH and AMP (2',5'-ADP), and diadenosine diphosphate to AMP. Has also activity towards NAD(P)(+), ADP-ribose and diadenosine triphosphate. May act to regulate the concentration of peroxisomal nicotinamide nucleotide cofactors required for oxidative metabolism in this organelle (By similarity).

## Reactions
NAD + Water => Nicotinamide ribotide + Adenosine monophosphate
Nicotinic acid adenine dinucleotide + Water => Nicotinic acid mononucleotide + Adenosine monophosphate
Nicotinic acid adenine dinucleotide + Water => 2 Nicotinic acid mononucleotide

## Associated metabolites
NADP; Magnesium; NAD; Manganese

## Pathways
Nicotinate and Nicotinamide Metabolism (SMP0087241)